MNXR202146: reaction in the MetaNetX namespace

Reaction: UMP [side 1] + UDP-beta-L-arabinopyranose [side 2] = UMP [side 2] + UDP-beta-L-arabinopyranose [side 1]
Mass and charge balanced. Transport between compartments.
Compounds:
- UMP (MNXM1104823; chebi:57865), C9H11N2O9P, charge -2, SMILES O=C1C=CN([C@@H]2O[C@H](COP(=O)([O-])[O-])[C@@H](O)[C@H]2O)C(=O)N1
- UDP-beta-L-arabinopyranose (MNXM1108369; chebi:61457), C14H20N2O16P2, charge -2, SMILES O=C1C=CN([C@@H]2O[C@H](COP(=O)([O-])OP(=O)([O-])O[C@H]3OC[C@H](O)[C@H](O)[C@H]3O)[C@@H](O)[C@H]2O)C(=O)N1

The same reaction in each source database:
- Rhea 74671: UDP-beta-L-arabinopyranose(in) + UMP(out) = UDP-beta-L-arabinopyranose(out) + UMP(in)
